Source: MetaCyc pathway diagram

Processes:
1. gypsogenin + UDP-α-D-glucose => UDP + gypsogenin-28-beta-D-glucoside
   catalysed by: triterpene sapogenin carboxylic acid glucosyltransferase
2. UDP-α-D-glucose + 16-alpha-hydroxygypsogenate => 16-alpha-hydroxygypsogenate-28-beta-D-glucoside + UDP
   catalysed by: triterpene sapogenin carboxylic acid glucosyltransferase
3. UDP-α-D-glucose + gypsogenate => gypsogenate-28-beta-D-glucoside + UDP
   catalysed by: triterpene sapogenin carboxylic acid glucosyltransferase

This is the pathway saponin biosynthesis III

Identifier: PWY-5759
